Relations between molecules in a Homo sapiens pathway from Biofactoid.
These relations were computed from reaction records, so a cited paper may support only one of the underlying steps.

ZEB2 changes the state of ACSL4.

Genes (2): ACSL4, ZEB2

Pathway: A positive feedback loop between ZEB2 and ACSL4 regulates lipid metabolism to promote breast cancer metastasis